Glycerol Metabolism (SMP0002328, PW002407)

Organism: Saccharomyces cerevisiae
Category: Metabolite Pathway / Metabolic

Summary
The glycerol metabolism begins with the reversible reaction of 3-phosphoglyceric acid to glyceric acid through a D-glycerate 3-kinase. Glyceric acid then reacts with a NADH driven aldehyde dehydrogenase resulting in the release of water and glyceraldehyde. Glyceraldehyde is then turned to glycerol through an alcohol dehydrogenase. Glycerol can then either react in a reversible reaction with a glycerol dehydrogenase resulting in the release of dihydroxyacetone. On the other hand glycerol can be phosphorylated through a glycerol kinase resulting in the release of glycerol 3 phosphate. Both glycerol 3 phosphate and dihydroxyacetone lead to the production of 1-oleyl-2-lyso-phosphatidate. Dihydroxyacetone is then phosphorylated through a dihydroxyacetone kinase resulting in the release of glycerone phosphate. Glycerone phosphate reacts with oleoyl-CoA (an acyl-CoA) through a glycerol-3-phosphate O-acyltransferase resulting in the release of 1-oleoyl-2-lyso-glycerone phosphate. Glycerol 3 phosphate can go back to a glycerol through a glycerol 3-phosphatase. It can also be react with a oleoyl-CoA through a glycerol-3-phosphate O-acyltransferase resulting in the release of 1-oleyl-2-lyso-phosphatidate. This compound reacts with an oleoyl-CoA through a Lysophosphatidic acid:oleoyl-CoA acyltransferase resulting in the release of a dioleoyl phosphatidate

Steps
1. Dihydroxyacetone + Hydrogen Ion + NADPH => Glycerol + NADP; catalysed by glycerol 2-dehydrogenase (GCY1); EC 1.1.1.156
2. Glycerol + Adenosine triphosphate => Adenosine diphosphate + Glycerol 3-phosphate; catalysed by glycerol kinase (GUT1); EC 2.7.1.30
3. Water + Glycerol 3-phosphate => Glycerol + Phosphate; catalysed by glycerol 3-phosphatase (GPP1, GPP2); EC 3.1.3.21
4. Glycerol + NADP <=> Glyceraldehyde + Hydrogen Ion + NADPH; catalysed by alcohol dehydrogenase (ADH7, ADH6); EC 1.1.1.2
5. oleoyl-CoA + Glycerol 3-phosphate => Coenzyme A + 1-oleyl-2-lyso-phosphatidate; catalysed by Glycerol-3-phosphate O-acyltransferase (GPT2, SCT1); EC 2.3.1.15,2.3.1.42
6. 1-oleyl-2-lyso-phosphatidate + oleoyl-CoA => Coenzyme A + PA(18:1(9Z)/18:1(9Z)); catalysed by oleoyl-CoA: lysophosphatidate acyltransferase (LOA1, ALE1, TGL4, SLC1, TGL5); EC 2.3.1.23,2.3.1.51
7. Dihydroxyacetone + Adenosine triphosphate => Adenosine diphosphate + Glycerone phosphate; catalysed by dihydroxyacetone kinase (DAK2); EC 2.7.1.28,2.7.1.29
8. oleoyl-CoA + Glycerone phosphate => Coenzyme A + 1-oleoyl-2-lyso-glycerone phosphate; catalysed by Glycerol-3-phosphate O-acyltransferase (GPT2, SCT1)
9. Hydrogen Ion + 1-oleoyl-2-lyso-glycerone phosphate + NADPH => 1-oleyl-2-lyso-phosphatidate + NADP; catalysed by NADPH-dependent 1-acyldihydroxyacetone phosphate reductase (AYR1); EC 1.1.1.101
10. Adenosine diphosphate + 3-Phosphoglyceric acid <=> Adenosine triphosphate + Glyceric acid; catalysed by D-glycerate 3-kinase (TDA10); EC 2.7.-.-
11. NADH + Hydrogen Ion + Glyceric acid => Glyceraldehyde + Water + NAD; catalysed by Aldehyde dehydrogenase [NAD(P)+] 2 (ALD3); EC 1.2.1.5

Linked pathways
Endocytosis

Proteins
alcohol dehydrogenase subunit I (ADH7, P25377); dihydroxyacetone kinase (DAK2, P43550); D-glycerate 3-kinase (TDA10, P42938); glycerol 3-phosphatase 1 (GPP1, P41277); glycerol kinase (GUT1, P32190); alcohol dehydrogenase subunit 2 (ADH6, Q04894); Aldehyde dehydrogenase [NAD(P)+] 2 (ALD3, P54114); glycerol 3-phosphatase 2 (GPP2, P40106); Glycerol-3-phosphate O-acyltransferase 2 (GPT2, P36148); Glycerol-3-phosphate O-acyltransferase 1 (SCT1, P32784); acyl-CoA:lyso-phospholipid acyltransferase (ALE1, Q08548); NADPH-dependent 1-acyldihydroxyacetone phosphate reductase (AYR1, P40471); Probable 1-acyl-sn-glycerol-3-phosphate acyltransferase (SLC1, P33333); Lipase 4 (TGL4, P36165); Lysophosphatidic acid:oleoyl-CoA acyltransferase 1 (LOA1, Q06508); Lipase 5 (TGL5, Q12043); glycerol 2-dehydrogenase (GCY1, P14065)

Metabolites
1-oleoyl-2-lyso-glycerone phosphate; 1-oleyl-2-lyso-phosphatidate; 3-Phosphoglyceric acid; Adenosine diphosphate; Adenosine triphosphate; Coenzyme A; Dihydroxyacetone; Glyceraldehyde; Glyceric acid; Glycerol; Glycerol 3-phosphate; Glycerone phosphate; Hydrogen Ion; NAD; NADH; NADP; NADPH; PA(18:1(9Z)/18:1(9Z)); Phosphate; Water; oleoyl-CoA

References
PMID 1499720, PMID 10617610, PMID 16135509, PMID 9401016, PMID 21275641, PMID 11544256, PMID 9395503, PMID 9435793, PMID 22979944, PMID 7670463, PMID 24374639, PMID 1574125, PMID 12423374, PMID 9169872, PMID 12554944, PMID 10407263, PMID 12586697, PMID 3514599, PMID 8904340